Chorismate biosynthesis in Shewanella putrefaciens (strain CN-32 / ATCC BAA-453)

Class: Metabolic intermediate biosynthesis

Sub-pathway: chorismate from D-erythrose 4-phosphate and phosphoenolpyruvate
Step 2 of 7: 3-dehydroquinate synthase, gene aroB (Sputcn32_3705), UniProt A4YBT0, EC 4.2.3.4
  7-phospho-2-dehydro-3-deoxy-D-arabino-heptonate = 3-dehydroquinate + phosphate [RHEA:21968]
  Cofactors: Co(2+), Zn(2+), NAD(+)
  Location: Cytoplasm
  Evidence for the pathway: by sequence model
Step 3 of 7: 3-dehydroquinate dehydratase, gene aroQ (Sputcn32_3348), UniProt A4YAS7, EC 4.2.1.10
  3-dehydroquinate = 3-dehydroshikimate + H2O [RHEA:21096]
  Function: Catalyzes a trans-dehydration via an enolate intermediate.
  Evidence for the pathway: by sequence model
Step 4 of 7: Shikimate dehydrogenase (NADP(+)), gene aroE (Sputcn32_0032), UniProt A4Y1D5, EC 1.1.1.25
  shikimate + NADP(+) = 3-dehydroshikimate + NADPH + H(+) [RHEA:17737]
  Function: Involved in the biosynthesis of the chorismate, which leads to the biosynthesis of aromatic amino acids. Catalyzes the reversible NADPH linked reduction of 3-dehydroshikimate (DHSA) to yield shikimate (SA).
  Evidence for the pathway: by sequence model
Step 5 of 7: Shikimate kinase, gene aroK (Sputcn32_3706), UniProt A4YBT1, EC 2.7.1.71
  shikimate + ATP = 3-phosphoshikimate + ADP + H(+) [RHEA:13121]
  Cofactors: Mg(2+)
  Location: Cytoplasm
  Function: Catalyzes the specific phosphorylation of the 3-hydroxyl group of shikimic acid using ATP as a cosubstrate.
  Evidence for the pathway: by sequence model
Step 6 of 7: 3-phosphoshikimate 1-carboxyvinyltransferase, gene aroA (Sputcn32_2044), UniProt A4Y732, EC 2.5.1.19
  3-phosphoshikimate + phosphoenolpyruvate => 5-O-(1-carboxyvinyl)-3-phosphoshikimate + phosphate [RHEA:21256]
  Location: Cytoplasm
  Function: Catalyzes the transfer of the enolpyruvyl moiety of phosphoenolpyruvate (PEP) to the 5-hydroxyl of shikimate-3-phosphate (S3P) to produce enolpyruvyl shikimate-3-phosphate and inorganic phosphate.
  Evidence for the pathway: by sequence model
Step 7 of 7: Chorismate synthase, gene aroC (Sputcn32_2451), UniProt A4Y889, EC 4.2.3.5
  5-O-(1-carboxyvinyl)-3-phosphoshikimate = chorismate + phosphate [RHEA:21020]
  Cofactors: FMNH2
  Evidence for the pathway: by sequence model
